SPRYD7 (Homo sapiens): relations recorded in Comparative Toxicogenomics Database
Gene-to-gene relations here were derived automatically, often by joining two papers through a shared chemical. They need not mean that one gene acts on the other.

SPRYD7 has its expression controlled by NOG [PMID 27188386].
SPRYD7 has its state changed by ABCC1 [PMID 12018890, 23052202, 26598702]; AQP9 [PMID 15336539, 16968895, 19100828, 23563754, 25953102, 26598702]; CSF3 [PMID 22940758, 26598702]; SLC2A1 [PMID 17064664, 26598702].
SPRYD7 is affected by 17beta-estradiol [PMID 31614463]; Arsenic Trioxide [PMID 26598702]; Lactic Acid [PMID 30851411]; all-trans-retinoic acid [PMID 33167477]; aristolochic acid A [PMID 33212167]; benzo[a]pyrene [PMID 22316170]; bisphenol A [PMID 25181051, 34947998, 36232920]; copper(II) sulfate [PMID 19549813]; diethylstilbestrol [PMID 36621641]; dorsomorphin [PMID 27188386]; doxorubicin [PMID 29803840]; entinostat [PMID 27188386]; ethyl methanesulfonate [PMID 23649840]; ivermectin [PMID 32959892]; lead(0) [PMID 28903495]; methyl methanesulfonate [PMID 23649840]; methylmercury chloride [PMID 28001369]; paracetamol [PMID 29067470]; sodium arsenite [PMID 29319823]; valproic acid [PMID 23179753, 24935251, 25979313, 26272509, 27188386, 28001369 and 1 more].